One subsystem of iEC1356_Bl21DE3, a genome-scale metabolic model of Escherichia coli BL21(DE3): 1 reaction and 1 gene.
The model file names no subsystems; reactions are grouped by the subsystem or pathway that their identifiers have in BiGG, VMH, KEGG or MetaCyc, so a group may be only a fragment of its pathway.

- ATP + D-Ribulose → ADP + H+ + D-Ribulose 5-phosphate in the cytosol. D-ribulokinase (D-ribulose) (EC 2.7.1.16, 2.7.1.47), encoded by ECD_RS13815.

Subsystem: Pentose and glucuronate interconversions